EC 1.3.8.8, long-chain-acyl-CoA dehydrogenase (SABIO-RK enzyme)
Other names: long-chain-acyl-CoA:acceptor 2,3-oxidoreductase; palmitoyl-CoA dehydrogenase; palmitoyl-coenzyme A dehydrogenase; long-chain acyl-coenzyme A dehydrogenase; long-chain-acyl-CoA:(acceptor) 2,3-oxidoreductase
Class: Oxidoreductases > Acting on the CH-CH group of donors > With a flavin as acceptor

Reactions measured:
- Acyl-CoA + Acceptor <-> Reduced acceptor + 2,3-Dehydroacyl-CoA
- FAD + Palmitoyl-CoA <-> FADH2 + trans-Hexadec-2-enoyl-CoA
- FAD + Lauroyl-CoA <-> FADH2 + 2-trans-Dodecenoyl-CoA
- FAD + Myristoyl-CoA <-> FADH2 + trans-Tetradec-2-enoyl-CoA
- Decanoyl-CoA + Acceptor <-> trans-Dec-2-enoyl-CoA + Reduced acceptor
- Lauroyl-CoA + Acceptor <-> 2-trans-Dodecenoyl-CoA + Reduced acceptor
- Lauroyl-CoA + Acceptor <-> 2-trans-Dodecenoyl-CoA + Reduced acceptor
- Decanoyl-CoA + Ferricenium hexafluorophosphate <-> trans-Dec-2-enoyl-CoA + Ferrocene + Hexafluorophosphate
- Hexanoyl-CoA + Ferricenium hexafluorophosphate <-> trans-Hex-2-enoyl-CoA + Ferrocene + Hexafluorophosphate
- Eicosanoyl-CoA + Ferricenium hexafluorophosphate <-> trans-Eicos-2-enoyl-CoA + Ferrocene + Hexafluorophosphate
- Palmitoyl-CoA + Ferricenium hexafluorophosphate <-> trans-Hexadec-2-enoyl-CoA + Ferrocene + Hexafluorophosphate
- Palmitoyl-CoA + Ferricenium hexafluorophosphate <-> trans-Hexadec-2-enoyl-CoA + Ferrocene + Hexafluorophosphate
- Lauroyl-CoA + Ferricenium hexafluorophosphate <-> 2-trans-Dodecenoyl-CoA + Ferrocene + Hexafluorophosphate
- Acceptor + all-cis-4,7,10,13-Hexadecatetraenoyl-CoA <-> Reduced acceptor + (2E,4Z,7Z,10Z,13Z)-Hexadecapentaenoyl-CoA
- Acceptor + Stearoyl-CoA <-> Reduced acceptor + trans-2-Octadecenoyl-CoA
- Myristoyl-CoA + Ferricenium hexafluorophosphate <-> trans-Tetradec-2-enoyl-CoA + Ferrocene + Hexafluorophosphate
- Myristoyl-CoA + Acceptor <-> trans-Tetradec-2-enoyl-CoA + Reduced acceptor
- FAD + Stearoyl-CoA <-> FADH2 + trans-2-Octadecenoyl-CoA
- FAD + Oleoyl-CoA <-> FADH2 + 2-trans-9-trans-Octadecendienoyl-CoA
- FAD + Stearoyl-CoA <-> FADH2 + trans-2-Octadecenoyl-CoA
- FAD + Palmitoyl-CoA <-> FADH2 + trans-Hexadec-2-enoyl-CoA
- Palmitoyl-CoA + Acceptor <-> trans-Hexadec-2-enoyl-CoA + Reduced acceptor
- FAD + Octanoyl-CoA <-> FADH2 + trans-Oct-2-enoyl-CoA
- FAD + Lauroyl-CoA <-> FADH2 + 2-trans-Dodecenoyl-CoA
- FAD + Myristoyl-CoA <-> FADH2 + trans-Tetradec-2-enoyl-CoA
- FAD + Hexanoyl-CoA <-> FADH2 + trans-Hex-2-enoyl-CoA
- FAD + Decanoyl-CoA <-> FADH2 + trans-Dec-2-enoyl-CoA
- Hexanoyl-CoA + Acceptor <-> trans-Hex-2-enoyl-CoA + Reduced acceptor
- Octanoyl-CoA + Acceptor <-> trans-Oct-2-enoyl-CoA + Reduced acceptor
- Octanoyl-CoA + Ferricenium hexafluorophosphate <-> trans-Oct-2-enoyl-CoA + Ferrocene + Hexafluorophosphate
- Lauroyl-CoA + Ferricenium hexafluorophosphate <-> 2-trans-Dodecenoyl-CoA + Ferrocene + Hexafluorophosphate
- Acceptor + cis-Dec-6-enoyl-CoA <-> Reduced acceptor + trans,cis-2,6-Decadienoyl-CoA
- Acceptor + cis-Dec-5-enoyl-CoA <-> Reduced acceptor + trans,cis-2,5-Decadienoyl-CoA
- Acceptor + cis-Dec-4-enoyl-CoA <-> Reduced acceptor + trans,cis-2,4-Decadienoyl-CoA
- Acceptor + cis,cis-4,7-Decadienoyl-CoA <-> Reduced acceptor + trans,cis,cis-2,4,7-Decatrienoyl-CoA
- Acceptor + all-cis-4,7,10,13-Hexadecatetraenoyl-CoA <-> Reduced acceptor + (2E,4Z,7Z,10Z,13Z)-Hexadecapentaenoyl-CoA
- Stearoyl-CoA + Ferricenium hexafluorophosphate <-> trans-Oct-2-enoyl-CoA + Ferrocene + Hexafluorophosphate
- Acceptor + Stearoyl-CoA <-> Reduced acceptor + trans-2-Octadecenoyl-CoA
- Myristoyl-CoA + Ferricenium hexafluorophosphate <-> trans-Tetradec-2-enoyl-CoA + Ferrocene + Hexafluorophosphate
- Myristoyl-CoA + Acceptor <-> trans-Tetradec-2-enoyl-CoA + Reduced acceptor
- Palmitoyl-CoA + Acceptor <-> trans-Hexadec-2-enoyl-CoA + Reduced acceptor